Pathway figure: Schematic representation of mevalonate pathway
Paper: Farnesyl and geranylgeranyl transferase inhibitors: an anti-inflammatory effect. Comment to “Inhibition of protein geranylgeranylation and farnesylation protects against graft-versus-host disease via effects on CD4 effector T cells” Haematologica. 2013;98(1):31-40. Giulio Kleiner, et al. Haematologica. 2013 Apr;98(4):e44-e45. PMC3660002, Figure 1

Caption: Schematic representation of mevalonate pathway. In bold characters the compounds that can be used in order to modify the pathway. Lova: lovastatin; Ald: alendronate; GOH: geraniol; ManA: manumycin A; Tip: tipifarnib; Lon: lonafarnib.
